MNXR183873: palmitoyl-[glycerolipid] 7-desaturase

Reaction: 2 H(+) (MNXM1) + 2 Reduced-ferredoxins (MNXM681091) + O2 (MNXM735438) + 1-(9Z,12Z,15Z-octadecatrienoyl)-2-hexadecanoyl-3-beta-D-galactosyl-sn-glycerol (MNXM9567) = 2 Oxidized-ferredoxins (MNXM588581) + 1-18:3-2-16:1-monogalactosyldiacylglycerol (MNXM7980) + 2 H2O (WATER)
Mass and charge balanced.
Compounds:
- H(+) (MNXM1; mnx:PROTON), H, charge 1, SMILES [H+]
- Reduced-ferredoxins (MNXM681091; seedM:cpd28082), Fe2S2*8, charge 5, SMILES [*][*][Fe+2]1([*][*])S[Fe+3]([*][*])([*][*])S1
- O2 (MNXM735438; chebi:15379), O2, charge 0, SMILES O=O
- 1-(9Z,12Z,15Z-octadecatrienoyl)-2-hexadecanoyl-3-beta-D-galactosyl-sn-glycerol (MNXM9567; slm:000500541), C43H76O10, charge 0, SMILES CC/C=C\C/C=C\C/C=C\CCCCCCCC(=O)OC[C@H](CO[C@@H]1O[C@H](CO)[C@H](O)[C@H](O)[C@H]1O)OC(=O)CCCCCCCCCCCCCCC
- Oxidized-ferredoxins (MNXM588581; seedM:cpd27757), Fe2S2*8, charge 6, SMILES [*][*][Fe+3]1([*][*])S[Fe+3]([*][*])([*][*])S1
- 1-18:3-2-16:1-monogalactosyldiacylglycerol (MNXM7980; metacycM:CPD-8076), C43H74O10, charge 0, SMILES CC/C=C\C/C=C\C/C=C\CCCCCCCC(=O)OC[C@H](CO[C@@H]1O[C@H](CO)[C@H](O)[C@H](O)[C@H]1O)OC(=O)CCCCC/C=C\CCCCCCCC
- H2O (WATER; mnx:WATER), H2O, charge 0, SMILES [H]O[H]
EC numbers: 1.14.19.42 (palmitoyl-[glycerolipid] 7-desaturase)

The same reaction in each source database:
- ModelSEED rxn41129: O2 + 2 H+ + 1-(9Z,12Z,15Z-octadecatrienoyl)-2-hexadecanoyl-3-O-beta-D-galactosyl-sn-glycerol + 2 Reduced-ferredoxins = 2 H2O + 1-(9Z,12Z,15Z-octadecatrienoyl)-2-(7Z-hexadecenoyl)-3-O-beta-D-galactosyl-sn-glycerol + 2 Oxidized-ferredoxins
